An enzyme

This enzyme is Deleted entry.
EC 1.14.99.8
Class: Oxidoreductases > Acting on paired donors, with incorporation or reduction of molecular oxygen > Miscellaneous

Comment:
Deleted entry: arene monooxygenase (epoxidizing). Now included with EC 1.14.14.1 unspecific monooxygenase

History:
EC 1.14.99.8 created 1972, deleted 1984
